Kinetic measurements of one enzymatic reaction
Medicago truncatula: isoflavone 3'-hydroxylase (EC 1.14.14.88), CYP81E9 (Q6WNQ9). Source: Regiospecific hydroxylation of isoflavones by cytochrome p450 81E enzymes from Medicago truncatula (PMID 14617078).
  - forward direction; rate law Michaelis-Menten; recombinant; pH 8, 25 °C; concentration(NADPH) 0.002 M, kcat 0.028 s^-1, concentration(Formononetin) 0 to 4e-05 M, concentration(unknown compound) 2.7e-07 to 4.7e-07 M, Km(Formononetin) 4.97e-05 M

Reaction: H+ + NADPH + O2 + Formononetin <-> H2O + NADP+ + Calycosin (SABIO-RK)